MNXR135794: Endotoxin Synthesis (myristoyl transferase)

Reaction: myristoyl-[acyl-carrier protein] + KDO(2)-lipid IV(A) with palmitoleoyl = ((9Z)-hexadecenoyl-tetradecanoyl)-(Kdo)2-lipid A + ACP
Not balanced or not checked.
Compounds:
- myristoyl-[acyl-carrier protein] (MNXM728548; chebi:50651), C14H27OS*, charge 0, SMILES [*]SC(=O)CCCCCCCCCCCCC
- KDO(2)-lipid IV(A) with palmitoleoyl (MNXM738561; seedM:cpd15491), C100H178N2O38P2, charge -6, SMILES CCCCCCCCCCCCCCCC(=O)O[C@H](CCCCCCCCCCC)CC(=O)N[C@H]1[C@H](OC[C@H]2O[C@H](OP(=O)([O-])[O-])[C@H](NC(=O)C[C@H](O)CCCCCCCCCCC)[C@@H](OC(=O)C[C@H](O)CCCCCCCCCCC)[C@@H]2O)O[C@H](CO[C@]2(C(=O)[O-])C[C@@H](O[C@]3(C(=O)[O-])C[C@@H](O)[C@@H](O)[C@@H]([C@H](O)CO)O3)[C@@H](O)[C@@H]([C@H](O)CO)O2)[C@@H](OP(=O)([O-])[O-])[C@@H]1OC(=O)C[C@H](O)CCCCCCCCCCC
- ((9Z)-hexadecenoyl-tetradecanoyl)-(Kdo)2-lipid A (MNXM738729; chebi:61522), C114H202N2O39P2, charge -6, SMILES CCCCCC/C=C\CCCCCCCC(=O)O[C@H](CCCCCCCCCCC)CC(=O)N[C@H]1[C@H](OC[C@H]2O[C@H](OP(=O)([O-])[O-])[C@H](NC(=O)C[C@H](O)CCCCCCCCCCC)[C@@H](OC(=O)C[C@H](O)CCCCCCCCCCC)[C@@H]2O)O[C@H](CO[C@]2(C(=O)[O-])C[C@@H](O[C@]3(C(=O)[O-])C[C@@H](O)[C@@H](O)[C@@H]([C@H](O)CO)O3)[C@@H](O)[C@@H]([C@H](O)CO)O2)[C@@H](OP(=O)([O-])[O-])[C@@H]1OC(=O)C[C@@H](CCCCCCCCCCC)OC(=O)CCCCCCCCCCCCC
- ACP (MNXM740696; seedM:cpd11493)

The same reaction in each source database:
- ModelSEED rxn08418 (Endotoxin Synthesis (myristoyl transferase); EDTXS4): Myristoyl-ACP + KDO(2)-lipid IV(A) with palmitoleoyl = 2 H+ + ACP + cold adapted KDO(2)-lipid (A)
